Class: protein

Ligands:
- Approved drug: panobinostat (pIC50 8.0; plasmodium falciparum 3d7; [3H]-hypoxanthine incorporation; PMID 26199860)
- Approved drug: panobinostat (pIC50 6.0; plasmodium falciparum 3d7; AlamarBlue viability assay; PMID 24434750)
- Approved drug: panobinostat (pIC50 7.5; plasmodium falciparum dd2; [3H]-hypoxanthine incorporation; PMID 26199860)
- Approved drug: panobinostat (pIC50 6.8; plasmodium falciparum dd2; AlamarBlue viability assay; PMID 24434750)
- Approved drug: panobinostat (pIC50 6.9; plasmodium falciparum hb3; AlamarBlue viability assay; PMID 24434750)
- Approved drug: panobinostat (pIC50 8.1; plasmodium knowlesi; [3H]-hypoxanthine incorporation (48h); PMID 28107750)
- FNDR-20123 (pIC50 7.4; plasmodium falciparum 3d7; SYBR Green assay; PMID 33046062)
- FNDR-20123 (pIC50 6.7; plasmodium falciparum; Activity against male gametocytes. IC50 values of 190 nM for male and  > 5 µM for female gametocytes; PMID 33046062)
- FNDR-20123 (pIC50 7.8; plasmodium falciparum dd2; PMID 33046062)
- FNDR-20123 (pIC50 7.9; plasmodium falciparum tm90c2b; PMID 33046062)
- FNDR-20123 (pIC50 7.8; plasmodium falciparum 7g8; PMID 33046062)
- FNDR-20123 (pIC50 7.7; plasmodium falciparum k1; PMID 33046062)
- FNDR-20123 (pIC50 7.6; plasmodium falciparum nf54; PMID 33046062)
- JX21108 (pEC50 8.4; plasmodium falciparum dd2; SYBR Green I assay (72 hours); PMID 33311461)
- JX21108 (pEC50 8.2; plasmodium falciparum nf54; Parasite late stage (IV) gametocyte assay using luciferase reporter line; PMID 33311461)
- JX21108 (pEC50 7.4; plasmodium falciparum nf54; Parasite early stage (II) gametocyte assay using luciferase reporter line; PMID 33311461)
- JX21108 (pEC50 8.4; plasmodium falciparum 3d7; SYBR Green I assay (72 hours); PMID 33311461)
- JX35 (pIC50 7.9; plasmodium falciparum nf54; PMID 35175762)
- JX35 (pIC50 8.9; plasmodium falciparum 3d7; SYBR Green I assay (72h); PMID 35175762)
- JX35 (pIC50 8.8; plasmodium falciparum dd2; SYBR Green I assay (72h); PMID 35175762)
- JX35 (pIC50 7.8; plasmodium falciparum nf54; PMID 35175762)
- compound 1u [PMID: 30245402] (pIC50 8.4; plasmodium falciparum 3d7; [3H]-hypoxanthine incorporation; PMID 30245402)
- compound 1u [PMID: 30245402] (pIC50 9.0; plasmodium falciparum dd2; [3H]-hypoxanthine incorporation; PMID 30245402)
- compound 1u [PMID: 30245402] (pIC50 7.6; plasmodium berghei; P. berghei Luciferase liver stage assay; PMID 30245402)
- compound 2h [PMID: 30664827] (pIC50 8.3; plasmodium falciparum 3d7; [3H]-hypoxanthine incorporation; PMID 30664827)
- quisinostat (pEC50 8.3; plasmodium falciparum 3d7; SYBR Green I assay (72 hours); PMID 33311461)
- quisinostat (pEC50 8.1; plasmodium falciparum dd2; SYBR Green I assay (72 hours); PMID 33311461)

Target: Plasmodium falciparum histone deacetylase 1
Family: Chromatin modifying enzymes (Plasmodium spp.)